Organism: Homo sapiens
Source: DisGeNet, disease

Members (4):
- LAMB1, NDE1, PAFAH1B1, TMTC3

Category: Lissencephaly